MNXR204917: reaction in the MetaNetX namespace

Reaction: (6R)-5,10-methylene-5,6,7,8-tetrahydrofolate + Dihydrolipolprotein + NH4(+) = (6S)-5,6,7,8-tetrahydrofolate + S-Aminomethyldihydrolipoylprotein
Not balanced or not checked.
Compounds:
- (6R)-5,10-methylene-5,6,7,8-tetrahydrofolate (MNXM1102150; chebi:15636), C20H21N7O6, charge -2, SMILES NC1=NC2=C(C(=O)N1)N1CN(C3=CC=C(C(=O)N[C@@H](CCC(=O)[O-])C(=O)[O-])C=C3)C[C@H]1CN2
- Dihydrolipolprotein (MNXM1563954; vmhM:dhlpro), C8H16NOS2*, charge 0, SMILES [*]NC(=O)CCCCC(S)CCS
- NH4(+) (MNXM729302; chebi:28938), H4N, charge 1, SMILES [H][N+]([H])([H])[H]
- (6S)-5,6,7,8-tetrahydrofolate (MNXM1103936; chebi:57453), C19H21N7O6, charge -2, SMILES NC1=NC2=C(N[C@@H](CNC3=CC=C(C(=O)N[C@@H](CCC(=O)[O-])C(=O)[O-])C=C3)CN2)C(=O)N1
- S-Aminomethyldihydrolipoylprotein (MNXM1563907; vmhM:alpro), C9H19N2OS2*, charge 0, SMILES [*]NC(=O)CCCCC(S)CCSCN

The same reaction in each source database:
- VMH GCCb: 5,6,7,8-Tetrahydrofolate + S-Aminomethyldihydrolipoylprotein => Ammonium + 5,10-Methylenetetrahydrofolate + Dihydrolipolprotein
- VMH GCCbim: 5,6,7,8-Tetrahydrofolate + S-Aminomethyldihydrolipoylprotein => Ammonium + 5,10-Methylenetetrahydrofolate + Dihydrolipolprotein
